Organism: Arabidopsis thaliana
Source: PlantGSEA

Genes (62):
- ADS1 (delta 9 desaturase 1)
- AMT1;2 (ammonium transporter 1;2)
- AT1G07820 (Histone superfamily protein)
- AT1G26880 (Ribosomal protein L34e superfamily protein)
- AT1G31710 (Copper amine oxidase family protein)
- AT1G33700 (Beta-glucosidase, GBA2 type family protein)
- AT1G36940 (myotubularin-like protein)
- AT1G67865 (uncharacterized protein)
- AT1G80130 (Tetratricopeptide repeat (TPR)-like superfamily protein)
- AT2G09990 (Ribosomal protein S5 domain 2-like superfamily protein)
- AT2G28085 (SAUR-like auxin-responsive protein family)
- AT2G37900 (Major facilitator superfamily protein)
- AT3G02390 (uncharacterized protein)
- AT3G11930 (Adenine nucleotide alpha hydrolases-like superfamily protein)
- AT3G13130 (uncharacterized protein)
- AT3G20340 (protein expression protein)
- AT3G24830 (Ribosomal protein L13 family protein)
- AT3G25640 (MIZU-KUSSEI-like protein (Protein of unknown function, DUF617))
- AT3G57210 (uncharacterized protein)
- AT4G14020 (Rapid alkalinization factor (RALF) family protein)
- AT4G19770 (Glycosyl hydrolase family protein with chitinase insertion domain-containing protein)
- AT4G25780 (CAP (Cysteine-rich secretory proteins, Antigen 5, and Pathogenesis-related 1 protein) superfamily protein)
- AT4G39200 (Ribosomal protein S25 family protein)
- AT5G17000 (Zinc-binding dehydrogenase family protein)
- AT5G23820 (MD-2-related lipid recognition domain-containing protein)
- AT5G55330 (MBOAT (membrane bound O-acyl transferase) family protein)
- AT5G55450 (Bifunctional inhibitor/lipid-transfer protein/seed storage 2S albumin superfamily protein)
- BOP1 (Ankyrin repeat family protein / BTB/POZ domain-containing protein)
- CPC (Homeodomain-like superfamily protein)
- CYP72A13 (cytochrome P450, family 72, subfamily A, polypeptide 13)
- DFL1 (Auxin-responsive GH3 family protein)
- ECP63 (embryonic cell protein 63)
- EXPA10 (expansin A10)
- FER1 (ferretin 1)
- GA3OX3 (gibberellin 3-oxidase 3)
- GPT2 (glucose-6-phosphate/phosphate translocator 2)
- GSR 1 (uncharacterized protein)
- HBI1 (basic helix-loop-helix (bHLH) DNA-binding superfamily protein)
- HCHIB (basic chitinase)
- JAL31 (jacalin-related lectin 31)
- LCR67 (low-molecular-weight cysteine-rich 67)
- LP1 (lipid transfer protein 1)
- LSH1 (LIGHT-DEPENDENT SHORT HYPOCOTYLS-like protein (DUF640))
- LTP3 (lipid transfer protein 3)
- MCT1 (MEI2 C-terminal RRM only like 1)
- MYB37 (myb domain protein 37)
- NAS4 (nicotianamine synthase 4)
- NRT1.5 (nitrate transporter 1.5)
- ORA59 (octadecanoid-responsive AP2/ERF 59)
- PAP1 (production of anthocyanin pigment 1)
- PRXR1 (Peroxidase superfamily protein)
- SAUR36 (SAUR-like auxin-responsive protein family)
- SNG1 (sinapoylglucose 1)
- SPP
- SULTR3;4 (sulfate transporter 3;4)
- SUMO1 (small ubiquitin-like modifier 1)
- SUS3 (sucrose synthase 3)
- SVP (K-box region and MADS-box transcription factor family protein)
- SWEET11 (Nodulin MtN3 family protein)
- TPPD (Haloacid dehalogenase-like hydrolase (HAD) superfamily protein)
- TPPE (Haloacid dehalogenase-like hydrolase (HAD) superfamily protein)
- UFO (F-box family protein)

Downregulated 1, 3 and 7 days after AGGR activation (Table S2 PubmedID:15634696)

Gene set: GOMEZ-MENA_AGGR-ACTIVATION_DN
Floral organs, whose identity is determined by specific combinations of homeotic genes, originate from a group of undifferentiated cells called the floral meristem. In Arabidopsis, the homeotic gene AGAMOUS (AG) terminates meristem activity and promotes development of stamens and carpels. To understand the program of gene expression activated by AG, we followed genome-wide expression during early stamen and carpel development. The AG target genes included most genes for which mutant screens revealed a function downstream of AG. Novel targets were valiDated by in situ hybridisation and binding to AG in vitro and in vivo. Transcription factors formed a large fraction of AG targets, suggesting that during early organogenesis, much of the genetic program is concerned with elaborating gene expression patterns. The results also suggest that AG and other homeotic proteins with which it interacts (SEPALLatA3, APETALA3, PISTILLatA) are coordinately regulated in a positive-feedback loop to maintain their own expression, and that AG activates biosynthesis of gibberellin, which has been proposed to promote the shift from meristem identity to differentiation.
Authors: Liming Lai and Xijin Ge
Collection: Literature
